Regulator: Mitochondrial BOLA3-GLRX5 iron-sulfur cluster assembly complex
Type: complex
Organism: Homo sapiens
Identifier: SIGNOR-C638
Members: GLRX5, BOLA3

Targets:
Mitochondrial BOLA3-GLRX5 iron-sulfur cluster assembly complex (complex) up-regulates the quantity of iron-sulfur cluster (small molecule) by chemical modification. PMID 27532772